NPR1 (Homo sapiens): relations recorded in Recon X
The pairs below are inferred automatically from reactions and complexes. Any citations are for those, not for the pair itself.

NPR1 catalyses a step that follows the step catalysed by ALDH1A3 [PMID 1352257, 7601467, 7761400, 7777544, 7954658, 8838319 and 9 more]; ALDH3A1 [PMID 1352257, 7601467, 7761400, 7777544, 7954658, 8838319 and 9 more]; ALDH3B1 [PMID 1352257, 7601467, 7761400, 7777544, 7954658, 8838319 and 9 more]; ALDH3B2 [PMID 1352257, 7601467, 7761400, 7777544, 7954658, 8838319 and 9 more]; ITPA [PMID 1352257, 7601467, 7761400, 7777544, 7954658, 8838319 and 9 more]; NME1 [PMID 1352257, 7601467, 7761400, 7777544, 7954658, 8838319 and 9 more]; NME2 [PMID 1352257, 7601467, 7761400, 7777544, 7954658, 8838319 and 9 more]; NME3 [PMID 1352257, 7601467, 7761400, 7777544, 7954658, 8838319 and 8 more]; NME6 [PMID 1352257, 7601467, 7761400, 7777544, 7954658, 8838319 and 8 more].
NPR1 catalyses a step that precedes the step catalysed by ABCC4 [PMID 1352257, 7601467, 7761400, 7777544, 7954658, 8838319 and 13 more]; PDE10A [PMID 1352257, 7601467, 7761400, 7777544, 7954658, 8786098 and 24 more]; PDE11A [PMID 1352257, 7601467, 7761400, 7777544, 7954658, 8786098 and 24 more]; PDE1B [PMID 1352257, 7601467, 7761400, 7777544, 7954658, 8786098 and 24 more]; PDE1C [PMID 1352257, 7601467, 7761400, 7777544, 7954658, 8786098 and 24 more]; PDE3A [PMID 1352257, 7601467, 7761400, 7777544, 7954658, 8786098 and 24 more]; PDE5A [PMID 1352257, 7601467, 7761400, 7777544, 7954658, 8786098 and 24 more]; PDE6A [PMID 1352257, 7601467, 7761400, 7777544, 7954658, 8786098 and 24 more]; PDE6B [PMID 1352257, 7601467, 7761400, 7777544, 7954658, 8786098 and 24 more]; PDE6C [PMID 1352257, 7601467, 7761400, 7777544, 7954658, 8786098 and 24 more]; PDE6D [PMID 1352257, 7601467, 7761400, 7777544, 7954658, 8786098 and 24 more]; PDE6G [PMID 1352257, 7601467, 7761400, 7777544, 7954658, 8786098 and 24 more]; PDE6H [PMID 1352257, 7601467, 7761400, 7777544, 7954658, 8786098 and 24 more].
NPR1 controls consumption of GTP(4-) [PMID 1352257, 7601467, 7761400, 7777544, 7954658, 8838319 and 8 more].
NPR1 controls production of 3',5'-cyclic GMP(1-) [PMID 1352257, 7601467, 7761400, 7777544, 7954658, 8838319 and 8 more].